Altered, Gene Expression leads to Cell differentiation, altered
Key event relationship 1807, AOP-Wiki
Upstream event: Altered, Gene Expression
Downstream event: Cell differentiation, altered

Part of:
- Histone deacetylase inhibition leads to neural tube defects (AOP 275)

Description:
During early embryonic development of the nervous system-specific developmental genes need to be activated in a highly regulated and concerted manner. Genes need to be expressed (or silenced) at the right time and space. If this concerted regulation is disturbed this may lead to severe malformations in the later fetus. The type of malformation depends strongly on the timing of disturbance, i.e. during which developmental stage the disturbance happened. For the development of neural tube defects, especially neural tube closure, the disturbance must happen before neurulation at the stage when neuroepithelial cells arise. Therefore, for this AOP the imbalance of gene expression must occur before neural tube closure. However, compare AOP23 the inhibition of neural crest migration by HDAC inhibition happens later in embryonic development.

Biological plausibility:
Gene expression during embryonic development is a highly regulated process. The genes need to be expressed and silenced at the right time and place. Therefore, if cells that are determined to differentiate into e.g. NEP wrongly express neural crest marker genes this may lead to a failure of neural tube closure. One reason for this effect is that these cells lose their epithelial character and undergo an epithelial mesenchymal transition as neural crest cells do (Park and Gumbiner, 2010). In summary, imbalanced gene expression may lead to the differentiation of the wrong cell type at the wrong time and space.

Empirical evidence:
It was shown that HDAC inhibition changes the gene expression pattern during the differentiation of hESC towards NEP cells. Furthermore, the changed differentiation track points to a wrong differentiation towards neural crest cells (Balmer et al., 2014).
The differentiation track of hESC towards NEP is strongly disturbed in vitro by 6 different (structurally not related) HDAC inhibitors in a comparable manner (Rempel et al., 2015).
TSA treated chicken embryos showed a disturbed gene expression pattern of the posterior neural tube, that points to a wrong differentiation track towards neural crest cells (Murko et al., 2013).

References:
Balmer, N. V., Klima, S., Rempel, E. et al. (2014). From transient transcriptome responses to disturbed neurodevelopment: Role of histone acetylation and methylation as epigenetic switch between reversible and irreversible drug effects. Arch Toxicol 88, 1451-1468. doi:10.1007/s00204-014-1279-6
Murko, C., Lagger, S., Steiner, M. et al. (2013). Histone deacetylase inhibitor trichostatin a induces neural tube defects and promotes neural crest specification in the chicken neural tube. Differentiation 85, 55-66. doi:10.1016/j.diff.2012.12.001
Park, K. S. and Gumbiner, B. M. (2010). Cadherin 6b induces bmp signaling and de-epithelialization during the epithelial mesenchymal transition of the neural crest. Development 137, 2691-2701. doi:10.1242/dev.050096
Rempel, E., Hoelting, L., Waldmann, T. et al. (2015). A transcriptome-based classifier to identify developmental toxicants by stem cell testing: Design, validation and optimization for histone deacetylase inhibitors. Arch Toxicol 89, 1599-1618. doi:10.1007/s00204-015-1573-y